Compound: Moricizine
KEGG compound C07743

Properties
  Formula: C22H25N3O4S
  Exact mass: 427.1566
  Mol weight: 427.52

Comment
  Same as: D05077

Cross-references
  CAS: 31883-05-3
  PubChem: 9945
  ChEBI: 6997
  J-GLOBAL: J19.957E
